ARL8B (ARF like GTPase 8B)
Homo sapiens, PhosphoSitePlus regulatory sites

Protein type: G protein, monomeric; G protein, monomeric, ARF
UniProt: Q9NVJ2

Modified sites with a known effect (1):
- K141 ubiquitylation: LPNALDEkQLIEKMN | domain Arf | function: protein degradation | process: signaling pathway regulation | note: regulation of EGF-EGFR endocytic trafficking | PMID 27808481
